Left side:
- tridecanoylglycerol [tricaprin]: CHEBI:77388; formula C33H62O6, charge 0; SMILES CCCCCCCCCC(=O)OCC(COC(=O)CCCCCCCCC)OC(=O)CCCCCCCCC
- H2O [water]: CHEBI:15377; formula H2O, charge 0; SMILES O
Right side:
- 2,3-didecanoyl-sn-glycerol [(R)-1,2-didecanoylglycerol]: CHEBI:49181; formula C23H44O5, charge 0; SMILES CCCCCCCCCC(=O)OC[C@@H](CO)OC(=O)CCCCCCCCC
- decanoate: CHEBI:27689; formula C10H19O2, charge -1; SMILES CCCCCCCCCC(=O)[O-]
- H(+) [hydron]: CHEBI:15378; formula H, charge 1; SMILES [H+]
Reaction SMILES (left to right): CCCCCCCCCC(=O)OCC(COC(=O)CCCCCCCCC)OC(=O)CCCCCCCCC.[H]O[H]>>CCCCCCCCCC(=O)OC[C@@H](CO)OC(=O)CCCCCCCCC.CCCCCCCCCC(=O)[O-].[H+]
Status: approved, chemically balanced.

Literature: PMID:11029590, PMID:7078358

These participants make up RHEA:40615: tridecanoylglycerol + H2O = 2,3-didecanoyl-sn-glycerol + decanoate + H(+)
Specific form of: a triacyl-sn-glycerol + H2O = a 2,3-diacyl-sn-glycerol + a fatty acid + H(+) (RHEA:38499)
